Curated lipid reactions of one Homo sapiens enzyme (SwissLipids):

1. NADPH + H+ + (2E)-decenoyl-CoA => decanoyl-CoA + NADP+ (RHEA:44961)

This is PECR (Peroxisomal trans-2-enoyl-CoA reductase, Q9BY49), Homo sapiens.